1-oleoyl lysophosphatidylcholine
Homo sapiens, Comparative Toxicogenomics Database, MeSH C082823

Effects on cell and tissue processes:
- [[Polystyrenes results in increased abundance of Microplastics] which affects metabolic process] which results in decreased abundance of 1-oleoyl lysophosphatidylcholine, in Liver, Epithelial Cells, Cell Line, Transformed (PMID 38065500)
- 1-oleoyl lysophosphatidylcholine results in increased positive regulation of cell population proliferation, in Mammary Glands, Human, Cell Line, Tumor (PMID 29454887)
- 3-(4-(4-((1-(2-chlorophenyl)ethoxy)carbonyl amino)-3-methyl-5-isoxazolyl) benzylsulfanyl) propanoic acid inhibits the reaction [1-oleoyl lysophosphatidylcholine results in increased positive regulation of cell population proliferation], in Mammary Glands, Human, Cell Line, Tumor (PMID 29454887)
- (4-(tetradecanoylamino)benzyl)phosphonic acid inhibits the reaction [1-oleoyl lysophosphatidylcholine results in increased positive regulation of cell population proliferation], in Mammary Glands, Human, Cell Line, Tumor (PMID 29454887)
